A drug

## Properties
  Formula: C17H17N3O. HCl
  Exact mass: 315.1138
  Mol weight: 315.80

## Efficacy
  Anti-emetic, Serotonin 5-HT3 receptor antagonist

## Pathways of the targets
  Serotonergic synapse (hsa04726)

## Metabolism
  Enzyme: CYP1A2, CYP2D6

## Interactions
  Drug interaction

## Class
  Gastrointestinal agent
  DG01489  5-HT3-receptor antagonist
  DG01762  Antiemetic
  Metabolizing enzyme substrate
  DG01892  CYP1A2 substrate
  DG01644  CYP2D6 substrate

This drug is Ramosetron hydrochloride (JAN).
KEGG drug D02016
Also called: YM 060; Nasea (TN); Irribow (TN)

## Classification
  Therapeutic category of drugs in Japan > 2  Agents affecting individual organs > 23  Digestive organ agents > 239  Miscellaneous > 2391  Antiemetics
  Therapeutic category of drugs in Japan > 2  Agents affecting individual organs > 23  Digestive organ agents > 239  Miscellaneous > 2399  Others
  Drug groups > Gastrointestinal agent > DG01489  5-HT3-receptor antagonist > DG01239  Ramosetron
  Drug groups > Gastrointestinal agent > DG01762  Antiemetic > DG01239  Ramosetron
  Drug groups > Metabolizing enzyme substrate > DG01892  CYP1A2 substrate > DG01239  Ramosetron
  Drug groups > Metabolizing enzyme substrate > DG01644  CYP2D6 substrate > DG01239  Ramosetron
  Target-based classification of drugs > Ion channels > Ligand-gated ion channels > Serotonin > HTR3
  Drug metabolizing enzymes and transporters [br08309.html] > Drug metabolizing enzymes

## Comment
  Therapeutic category: 2391 2399
  Chemical structure group: DG01239
  Product (DG01239): D02016<JP>

## Cross-references
  CAS: 132907-72-3
  PubChem: 7849078
  ChEBI: 32088
  LigandBox: D02016
  J-GLOBAL: J440.981G
